Cannabis sativa and Cannabidiol: A Therapeutic Strategy for the Treatment of Neurodegenerative Diseases?
Cannabis sativa and Cannabidiol: A Therapeutic Strategy for the Treatment of Neurodegenerative Diseases?. Milena de Barros Viana, et al. Med Cannabis Cannabinoids. 2022 Jan-Dec;5(1):207-219. PMC9710321, F1

Main molecular targets for cannabidiol (CBD) in Parkinson's disease (PD). Cannabinoid receptors (CB1/CB2), transient receptor potential cation channel subfamily V member 1 (TRPV1), Wnt/GSK-3β (Wnt/glycogen synthase kinase 3 beta pathway), nerve growth factor (NGF), neurotrophic tyrosine kinase receptor member (TrkA), Janus kinase (JAK), signal transducer and activator of transcription proteins (SATAxin3), nicotinamide adenine dinucleotide (NADH), adenomatous polyposis coli (APC), casein kinase 1 (CK1), beta-catenin (β-catenin), nuclear factor kappa-light-chain-enhancer of activated B cells (NF-κB).

Candidate Homo sapiens genes, from OCR of the figure and alias matching: NGF, TRPV1, STAT3, GSK3B, APC
